Relations of Homo sapiens CCDC71L in Comparative Toxicogenomics Database, through Pathway Commons
Gene-to-gene relations here were derived automatically, often by joining two papers through a shared chemical. They need not mean that one gene acts on the other.

CCDC71L has its expression controlled by INS [PMID 28628672]; TGFB1 [PMID 30165855]; TRIM33.
CCDC71L is affected by 17beta-estradiol [PMID 30165855]; 3-isobutyl-1-methyl-7H-xanthine [PMID 28628672]; 4,4'-sulfonyldiphenol [PMID 28628672]; N(alpha)-methyl-L-tryptophan [PMID 31054353]; aflatoxin B1 [PMID 27153756]; aristolochic acid A [PMID 33212167]; arsenite(3-) [PMID 23974009]; benzo[a]pyrene [PMID 27901495]; cisplatin [PMID 27594783]; cobalt dichloride [PMID 19320972]; crocidolite asbestos [PMID 25757056]; dexamethasone [PMID 28628672]; ethyl methanesulfonate [PMID 23649840]; indometacin [PMID 28628672]; iron dichloride [PMID 35984750]; methotrexate [PMID 24449571]; methyl methanesulfonate [PMID 23649840]; methylmercury chloride [PMID 23179753]; nickel atom [PMID 24768652]; progesterone [PMID 20864642]; sunitinib [PMID 31533062]; thimerosal [PMID 27188386]; valproic acid [PMID 23179753, 24383497, 25979313, 29154799].